Pathway figure: Pharmacoproteomic analysis reveals that metapristone (RU486 metabolite) intervenes E-cadherin and vimentin to realize cancer metastasis chemoprevention
Paper: Pharmacoproteomic analysis reveals that metapristone (RU486 metabolite) intervenes E-cadherin and vimentin to realize cancer metastasis chemoprevention. Suhong Yu, et al. Sci Rep. 2016;6:22388. PMC4773818, F6
Candidate Homo sapiens genes, from OCR of the figure and alias matching: TGFBR1, TGFBR2, SMAD2, SMAD3, RHOA

Caption: Metapristone inhibits EMT by regulating TGF-β or Wnt signaling pathways. Metapristone inhibits EMT through Smad or non-Smad pathways involved in TGF-β signaling pathway, which results in suppression of mesenchymal and up-regulation of epithelial marker expression. Metapristone depressed EMT through regulating Wnt signaling pathway mediated by β-catenin and caveolin.
